A glycan

[Properties]
  Mass: 2413.2
  Composition: (Gal)3 (GalNAc)1 (GlcNAc)6 (Man)3

This glycan is (Gal)3 (GalNAc)1 (GlcNAc)6 (Man)3.
KEGG glycan G04026

[Cross-references]
  CCSD
  GlyTouCan: G75318VB
  JCGGDB: JCGG-STR010647
